SR18292
Rattus norvegicus, Comparative Toxicogenomics Database, MeSH C000710175

SR18292 results in increased acetylation of protein:
- Ppargc1a (PMID 36436616)

Interactions in context:
- SR18292 inhibits the reaction [7,3'-dihydroxy-4'-methoxyisoflavone inhibits the reaction [triptolide results in decreased expression of ATP5F1A mRNA]] (PMID 36436616)
- SR18292 inhibits the reaction [7,3'-dihydroxy-4'-methoxyisoflavone inhibits the reaction [triptolide results in decreased expression of NDUFB8 mRNA]] (PMID 36436616)
- SR18292 inhibits the reaction [7,3'-dihydroxy-4'-methoxyisoflavone inhibits the reaction [triptolide results in decreased expression of NRF1 mRNA]] (PMID 36436616)
- SR18292 inhibits the reaction [7,3'-dihydroxy-4'-methoxyisoflavone inhibits the reaction [triptolide results in increased acetylation of PPARGC1A protein]] (PMID 36436616)
- SR18292 inhibits the reaction [7,3'-dihydroxy-4'-methoxyisoflavone inhibits the reaction [triptolide results in decreased expression of SDHB mRNA]] (PMID 36436616)
- SR18292 inhibits the reaction [7,3'-dihydroxy-4'-methoxyisoflavone inhibits the reaction [triptolide results in decreased expression of SDHB protein]] (PMID 36436616)

Effects on cell and tissue processes:
- SR18292 inhibits the reaction [7,3'-dihydroxy-4'-methoxyisoflavone inhibits the reaction [[triptolide affects ATP metabolic process] which results in decreased abundance of Adenosine Triphosphate]], in Embryo, Mammalian, Heart, Myocytes, Cardiac, Cell Line (PMID 36436616)
- SR18292 inhibits the reaction [7,3'-dihydroxy-4'-methoxyisoflavone inhibits the reaction [[triptolide results in decreased mitochondrial DNA replication] which results in decreased mitochondrion]], in Embryo, Mammalian, Heart, Myocytes, Cardiac, Cell Line, Mitochondria (PMID 36436616)
